pancreatic lipase-related protein 1
KEGG ortholog K14074
Symbol: PNLIPRP1, PLRP1
EC: 3.1.1.3

Reactions catalysed
  Triacylglycerol + H2O <=> 1,2-Diacyl-sn-glycerol + Fatty acid (R02250)
  1,2-Diacyl-sn-glycerol + H2O <=> 1-Acylglycerol + Fatty acid (R02687)

Pathways
  Glycerolipid metabolism (map00561)
  Metabolic pathways (map01100)
  Biosynthesis of secondary metabolites (map01110)
  Pancreatic secretion (map04972)
  Fat digestion and absorption (map04975)

Modules
  Acylglycerol degradation (M00098)

Functional classification
  Enzymes > 3. Hydrolases > 3.1  Acting on ester bonds > 3.1.1  Carboxylic-ester hydrolases > 3.1.1.3  triacylglycerol lipase

Genes in model organisms
  Homo sapiens (human): PNLIPRP1
  Mus musculus (house mouse): Pnliprp1
  Rattus norvegicus (rat): Pnliprp1

Cross-references
  GO: 0004806

References
  Lowe ME. The triglyceride lipases of the pancreas. J Lipid Res 43:2007-16 (2002) doi:10.1194/jlr.R200012-JLR200
  Whitcomb DC and Lowe ME. Human pancreatic digestive enzymes. Dig Dis Sci 52:1-17 (2007) doi:10.1007/s10620-006-9589-z
  Giller T et al. Two novel human pancreatic lipase related proteins, hPLRP1 and hPLRP2. Differences in colipase dependence and in lipase activity. J Biol Chem 267:16509-16 (1992) PMID:1379598
